MNXR167717: reaction in the MetaNetX namespace

Reaction: a 1,3-diacyl-sn-glycerol (MNXM145554) + an acyl-CoA (MNXM729257) = CoA (MNXM727276) + a triacyl-sn-glycerol (MNXM732993)
Not balanced or not checked.
Compounds:
- a 1,3-diacyl-sn-glycerol (MNXM145554; chebi:77272), C5H6O5*2, charge 0, SMILES [*]C(=O)OCC(O)COC([*])=O
- an acyl-CoA (MNXM729257; chebi:58342), C22H31N7O17P3S*, charge -4, SMILES [*]C(=O)SCCNC(=O)CCNC(=O)[C@H](O)C(C)(C)COP(=O)([O-])OP(=O)([O-])OC[C@H]1O[C@@H](N2C=NC3=C2N=CN=C3N)[C@H](O)[C@@H]1OP(=O)([O-])[O-]
- CoA (MNXM727276; chebi:57287), C21H32N7O16P3S, charge -4, SMILES CC(C)(COP(=O)([O-])OP(=O)([O-])OC[C@H]1O[C@@H](N2C=NC3=C2N=CN=C3N)[C@H](O)[C@@H]1OP(=O)([O-])[O-])[C@@H](O)C(=O)NCCC(=O)NCCS
- a triacyl-sn-glycerol (MNXM732993; chebi:64615), C6H5O6*3, charge 0, SMILES [*]C(=O)OCC(COC([*])=O)OC([*])=O

The same reaction in each source database:
- Rhea 39843: a 1,3-diacyl-sn-glycerol + an acyl-CoA = a triacyl-sn-glycerol + CoA
